imidazol-4-ylacetate (Homo sapiens): relations recorded in Recon X
Pathway Commons derived these pairs by rule from the database's reactions. Any PMIDs belong to those reactions, and may not test the pair.

imidazol-4-ylacetate is produced from imidazole-4-acetaldehyde [PMID 2071588].